Organism: Homo sapiens

Regulation collected from pathway and interaction resources:
1. ADM (Pro-adrenomedullin) acts on [this complex] [Baccin2019; PMID 10342881]
2. IAPP (Islet amyloid polypeptide) acts on [this complex] [ICELLNET; PMID 15361343]
3. Signalling regulators without a cited paper, each acts on [this complex]: ADM2 [CellPhoneDB]

Intercellular roles and location: cell surface, extracellular, intracellular, plasma membrane, plasma membrane transmembrane, receptor, transmembrane

Target: CALCRL+RAMP2
Identifier: complex of O60895_Q16602